Organism: Campylobacter jejuni subsp. doylei 269.97
EC: 2.3.1.129
Specific function: Involved in the biosynthesis of lipid A, a phosphorylated glycolipid that anchors the lipopolysaccharide to the outer membrane of the cell.
Domains: Hexapep; (PF00132), Acetyltransf_11 (PF13720)

## Associated metabolites
Lipopolysaccharide

## Pathways
Cationic antimicrobial peptide (CAMP) resistance (map01503); lipid IV(A) biosynthesis; Lipopolysaccharide biosynthesis (map00540)

## Gene Ontology
Biological process: lipid A biosynthetic process
Cellular component: cytoplasm
Molecular function: acyl-[acyl-carrier-protein]-UDP-N-acetylglucosamine O-acyltransferase activity

Protein: Acyl-[acyl-carrier-protein]--UDP-N-acetylglucosamine O-acyltransferase (gene LPXA, UniProt A7H597, HMDBP13750); also called UDP-N-acetylglucosamine acyltransferase